Organism: Micrococcineae
Source: RegPrecise 3
Regulator type: Transcription factor
Regulation mode: repressor
Genomes: Brevibacterium linens BL2 (3 genes); Leifsonia xyli subsp. xyli str. CTCB07 (1 genes); Renibacterium salmoninarum ATCC 33209 (1 genes); Arthrobacter aurescens TC1 (5 genes); Arthrobacter sp. FB24 (4 genes); Kocuria rhizophila DC2201 (3 genes); Brachybacterium faecium DSM 4810 (3 genes); Arthrobacter chlorophenolicus A6 (1 genes); Beutenbergia cavernae DSM 12333 (4 genes); Jonesia denitrificans DSM 20603 (3 genes)
Most common sites: TTTCGGTATGCCTAAC, CGAAGGTAAGCCTCAG, GTTAGTCTCACCTAAC, TTTCGTTATGCCTAAA, TTTCGGCACGCCTAAA, GTTCGTTAAGCCTAAC

Regulated gene orthologs, most conserved first:
- mtsA (Manganese ABC transporter, substrate-binding protein): 7 of 10 genomes (BlinB01000963, AAur_3272, Arth_3280, KRH_01300, Bfae_31330, Bcav_1388, Jden_0297)
- mtsB (Manganese ABC transporter, ATP-binding protein): 7 of 10 genomes (BlinB01000962, AAur_3271, Arth_3279, KRH_01290, Bfae_31320, Bcav_1389, Jden_0298)
- mtsC (Manganese ABC transporter, permease protein): 7 of 10 genomes (BlinB01000961, AAur_3270, Arth_3278, KRH_01280, Bfae_31310, Bcav_1390, Jden_0299)
- mntH (Manganese transport protein MntH): 4 of 10 genomes (Lxx20950, RSal33209_1376, AAur_pTC20050, Achl_3070)
- mntR (Mn-dependent transcriptional regulator MntR): 2 of 10 genomes (Arth_4418, Bcav_1391)

Regulog: MntR - Micrococcineae
Biological process: Manganese homeostasis
Effector: Manganese ion, (Mn2+)
Regulator family: DtxR
